Causal activity model. Organism: Saccharomyces cerevisiae S288C.

1. ATPase inhibitor activity, enabled by IST1 [PMID 18032582]
   input: VPS4 [PMID 18032582]
   part of: late endosome to vacuole transport via multivesicular body sorting pathway [PMID 18032582, PMID 18032584]

Gene products: IST1, VPS4

Model: Ist1 regulates Vps4 in MVB pathway